A drug

## Properties
- Formula: C148H211N68O53P13S13
- Exact mass: 4606.8864
- Mol weight: 4610.22

## Efficacy
- Antineoplastic, Telomerase elongation inhibitor

## Targets
- TERT

## Pathways of the targets
- Pathways in cancer (hsa05200)

This drug is Imetelstat (USAN/INN).
KEGG drug D09629

## Classification
- Anatomical Therapeutic Chemical (ATC) classification > L ANTINEOPLASTIC AND IMMUNOMODULATING AGENTS > L01 ANTINEOPLASTIC AGENTS > L01X OTHER ANTINEOPLASTIC AGENTS > L01XX Other antineoplastic agents > L01XX80 Imetelstat
- Target-based classification of drugs > Enzymes > Transferases (EC2) > Reverse transcriptase > TERT
- New drug approvals in Europe [br08329.html] > European public assessment reports (EPAR) authorised medicine
- New drug approvals in the USA, Europe and Japan [br08328.html] > Approval dates by FDA, EMA and PMDA

## Comment
- ATC code: L01XX80
- Chemical structure group: DG03283
- Product (DG03283): D09630<US>

## Cross-references
- CAS: 868169-64-6
- PubChem: 124490369
